Pathway: NAD(+) biosynthesis
Organism: Lacticaseibacillus casei (strain BL23) (Lactobacillus casei)

Class: Cofactor biosynthesis

Sub-pathway: NAD(+) from deamido-NAD(+) (ammonia route)
Step 1 of 1: NH(3)-dependent NAD(+) synthetase, gene nadE (LCABL_20240), UniProt B3W8T2, EC 6.3.1.5
  deamido-NAD(+) + NH4(+) + ATP = AMP + diphosphate + NAD(+) + H(+) [RHEA:21188]
  Function: Catalyzes the ATP-dependent amidation of deamido-NAD to form NAD. Uses ammonia as a nitrogen source.
  Evidence for the pathway: by sequence model
